Glycogen biosynthesis in Escherichia coli O157:H7 (strain EC4115 / EHEC)

Class: Glycan biosynthesis

Member: Glycogen synthase, gene glgA (ECH74115_4741), UniProt B5YUI5, EC 2.4.1.21
  [(1->4)-alpha-D-glucosyl](n) + ADP-alpha-D-glucose = [(1->4)-alpha-D-glucosyl](n+1) + ADP + H(+) [RHEA:18189]
  Evidence for the pathway: by sequence model
Member: Glucose-1-phosphate adenylyltransferase, gene glgC (ECH74115_4742), UniProt B5YUI6, EC 2.7.7.27
  alpha-D-glucose 1-phosphate + ATP + H(+) = ADP-alpha-D-glucose + diphosphate [RHEA:12120]
  Regulation: Allosterically activated by fructose-1,6-bisphosphate (F16BP) and inhibited by AMP.
  Evidence for the pathway: by sequence model
